DNA replication, archaeal Isaac (SEED subsystem)

Functional roles, each with the reactions it catalyses.

ATP-dependent DNA ligase (EC 6.5.1.1)
  (nothing) <=> DNA replication (rxn13783)

Class: Experimental Subsystems